# dual specificity tyrosine phosphorylation regulated kinase 3
Class: enzyme
Family: Dyrk2 subfamily
Genes: human DYRK3; mouse Dyrk3; rat Dyrk3

Ligands:
- compound 1a [PMID: 24900749] (inhibitor, inhibition; pIC50 7.2; human; PMID 24900749)
- compound 20 [PMID: 30998356] (inhibitor, inhibition; pIC50 7.0; human; PMID 30998356)
- compound 3b [PMID: 23454515] (inhibitor, inhibition; pIC50 6.7; human; PMID 23454515)
- kinase inhibitor 2 [PMID: 30199702] (inhibitor, inhibition, non-selective; pIC50 6.4; human; PMID 30199702)